Metabolic epileptic disorders
Homo sapiens pathway, WikiPathways WP5355
Classified as: molybdenum cofactor deficiency pathway; neuropsychiatric disease pathway; metabolic disease pathway; Glut1 deficiency syndrome pathway; epilepsy

A network pathway of nine metabolic epileptic disorders

How the pathway is wired (the order is not curated; it follows the arrows of the diagram):
1. citrate leads to citrate [cytosol] (catalysed by SLC25A5; PMID 31959914)
2. citrate [cytosol] inhibits zinc [cytosol]
3. citrate [cytosol] is converted to 2-oxoglutarate [cytosol] (catalysed by ACO1 [cytosol])
4. citrate [cytosol] inhibits (PKM1, PKLR, PKM2)
5. 2-oxoglutarate [cytosol] inhibits Glutamine deprivation [cytosol]
6. Biotin leads to Biotin [cytosol] (PMID 32809442)
7. Biotin + Water leads to Biocytin + L-lysine (catalysed by Biotinidase (BTD); PMID 32809442)
8. Biotin [cytosol] + ATP [cytosol] is converted to Biotinyl-5'-AMP [cytosol] + Pyrophosphate [cytosol] (catalysed by HLCS [cytosol]; PMID 32809442)
9. Biotinyl-5'-AMP [cytosol] is converted to Biotin carboxyl carrier protein (BCCP1) [cytosol] (catalysed by HLCS [cytosol]; PMID 32809442)
10. Biotin carboxyl carrier protein (BCCP1) [cytosol] is converted to Biocytin [cytosol] (catalysed by SPCS1 [endoplasmic reticullum])
11. Biocytin leads to Biocytin [cytosol] (PMID 28682309)
12. L-Pipecolic acid [cytosol] + Oxygen [perixosome] leads to (S)-2,3,4,5-tetrahydropyridine -2-carboxylic acid [cytosol] + Hydrogen peroxide [perixosome] (catalysed by FAD [perixosome]; PMID 31849043, 35053812)
13. (S)-2,3,4,5-tetrahydropyridine -2-carboxylic acid [cytosol] leads to Allysine [cytosol] + Water [cytosol] (PMID 31849043, 35053812)
14. (S)-2,3,4,5-tetrahydropyridine -2-carboxylic acid [cytosol] binds Pyridoxal 5'-phosphate [cytosol] (PMID 31849043, 35053812)
15. Allysine [cytosol] leads to Allysine [mitochondrion] (PMID 31849043)
16. Allysine [mitochondrion] + NADPH [mitochondrion] leads to Aminoadipic acid [mitochondrion] + NADP [mitochondrion] (catalysed by ALDH7A1 [mitochondrion]; PMID 31849043, 35053812)
17. Aminoadipic acid [mitochondrion] + L-Glutamic acid [mitochondrion] is converted to Oxoadipic acid [mitochondrion] + Oxoglutaric acid [mitochondrion] (catalysed by AADAT [mitochondrion]; PMID 12126930)
18. Oxoadipic acid [mitochondrion] is converted to Glutaryl-CoA [mitochondrion] (also taking part, side not shown in the drawing: Coenzyme A [mitochondrion]; catalysed by DHTKD1 [mitochondrion]; PMID 35052424)
19. Glutaryl-CoA [mitochondrion] is converted to Crotonoyl-CoA [mitochondrion] + Carbon dioxide [mitochondrion] (catalysed by GCDH [mitochondrion]; PMID 17176108)
20. Crotonoyl-CoA [mitochondrion] is converted to 3-Hydroxybutyryl-CoA [mitochondrion] (also taking part, side not shown in the drawing: Water [mitochondrion]; catalysed by ECHS1 [mitochondrion]; PMID 25125611)
21. 3-Hydroxybutyryl-CoA [mitochondrion] + NAD [mitochondrion] is converted to Acetoacetyl-CoA [mitochondrion] + NADH [mitochondrion] (catalysed by HADH [mitochondrion]; PMID 16725361)
22. Acetoacetyl-CoA [mitochondrion] is converted to Acetyl-CoA [mitochondrion] (also taking part, side not shown in the drawing: Coenzyme A [mitochondrion]; catalysed by ACAT1 [mitochondrion]; PMID 7728148)
23. Acetyl-CoA [mitochondrion] leads to [TCA Cycle] [mitochondrion]
24. [TCA Cycle] [mitochondrion] leads to citrate [cytosol] (catalysed by SLC25A1 [cytosol]; PMID 29031613)
25. [TCA Cycle] [mitochondrion] leads to Malate [mitochondrion]
26. Malate [mitochondrion] is converted to Oxaloacetate [mitochondrion] (catalysed by MDH2 [mitochondrion])
27. Malate [mitochondrion] leads to Malate [cytosol]
28. Oxaloacetate [mitochondrion] is converted to Aspartate [mitochondrion] (catalysed by GOT2 [mitochondrion])
29. Oxaloacetate [mitochondrion] is converted to Malate [mitochondrion] (catalysed by MDH2 [mitochondrion])
30. Aspartate [mitochondrion] leads to Aspartate [cytosol]
31. Aspartate [mitochondrion] is converted to Oxaloacetate [mitochondrion] (catalysed by GOT2 [mitochondrion])
32. Aspartate [cytosol] leads to Aspartate [mitochondrion]
33. Aspartate [cytosol] is converted to Oxaloacetate [cytosol] (catalysed by GOT1 [cytosol])
34. Oxaloacetate [cytosol] is converted to Aspartate [cytosol] (catalysed by GOT1 [cytosol])
35. Oxaloacetate [cytosol] is converted to P-enolpyruvate [cytosol] (catalysed by PCK1 [cytosol])
36. Oxaloacetate [cytosol] is converted to Malate [cytosol] (catalysed by MDH1 [cytosol])
37. P-enolpyruvate [cytosol] is converted to 2P-Glycerate [cytosol] (catalysed by ENO3:ENO1:ENO2 complex)
38. P-enolpyruvate [cytosol] is converted to Pyruvate [cytosol] (catalysed by (PKM1, PKLR, PKM2))
39. 2P-Glycerate [cytosol] is converted to 3P-Glycerate [cytosol] (catalysed by PGAM2:PGAM1 complex)
40. 2P-Glycerate [cytosol] is converted to P-enolpyruvate [cytosol] (catalysed by ENO3:ENO1:ENO2 complex)
41. 3P-Glycerate [cytosol] is converted to 1,3BP-Glycerate [cytosol] (catalysed by (PGK1, PGK2))
42. 3P-Glycerate [cytosol] is converted to 2P-Glycerate [cytosol] (catalysed by PGAM2:PGAM1 complex)
43. 3P-Glycerate [cytosol] is converted to Phosphohydroxypyruvic acid [cytosol] (catalysed by PHGDH [cytosol]; PMID 23463425)
44. 1,3BP-Glycerate [cytosol] is converted to Glyceraldehyde 3P [cytosol] (catalysed by GAPDH [cytosol])
45. 1,3BP-Glycerate [cytosol] is converted to 3P-Glycerate [cytosol] (catalysed by (PGK1, PGK2))
46. Glyceraldehyde 3P [cytosol] is converted to Fructose-1,6BP [cytosol] (catalysed by (ALDOA, ALDOC, ALDOB))
47. Glyceraldehyde 3P [cytosol] is converted to Dihydroxyacetone-P [cytosol]
48. Glyceraldehyde 3P [cytosol] is converted to 1,3BP-Glycerate [cytosol] (catalysed by GAPDH [cytosol])
49. Fructose-1,6BP [cytosol] is converted to Fructose 6P [cytosol] (inhibited by citrate [cytosol]; catalysed by (FBP1, FBP2))
50. Fructose-1,6BP [cytosol] is converted to Glyceraldehyde 3P [cytosol] + Dihydroxyacetone-P [cytosol] (catalysed by (ALDOA, ALDOC, ALDOB))
51. Fructose 6P [cytosol] is converted to Glucose-6P [cytosol] (catalysed by GPI [cytosol])
52. Fructose 6P [cytosol] is converted to Fructose-1,6BP [cytosol] (catalysed by (PFKP, PFKM, PFKL))
53. Glucose-6P [cytosol] is converted to Glucose [cytosol] (catalysed by G6PC (G6PC1) [cytosol])
54. Glucose-6P [cytosol] is converted to Glucose-6P (open) [cytosol] (catalysed by PGI [cytosol])
55. Glucose [cytosol] leads to Glucose (stimulated by (SLC2A2, SLC2A5, SLC2A1, SLC2A4, SLC2A3))
56. Glucose [cytosol] is converted to Glucose-6P [cytosol] (catalysed by (HK1, HK3, HK2, GCK))
57. Glucose leads to Glucose [cytosol] (stimulated by (SLC2A2, SLC2A5, SLC2A1, SLC2A4, SLC2A3))
58. Glucose-6P (open) [cytosol] is converted to Fructose 6P (open) [cytosol] (catalysed by PGI [cytosol])
59. Fructose 6P (open) [cytosol] is converted to Fructose 6P [cytosol] (catalysed by PGI [cytosol])
60. Dihydroxyacetone-P [cytosol] is converted to Glyceraldehyde 3P [cytosol] (catalysed by TPI1 [cytosol])
61. Phosphohydroxypyruvic acid [cytosol] is converted to 3P-Glycerate [cytosol] (catalysed by PHGDH [cytosol]; PMID 23463425)
62. Phosphohydroxypyruvic acid [cytosol] is converted to Phosphoserine [cytosol] (catalysed by PSAT1 [cytosol]; PMID 23463425)
63. Phosphoserine [cytosol] is converted to Phosphohydroxypyruvic acid [cytosol] + NADH (catalysed by GATM [cytosol], SFXN1 [mitochondrion], GPT [mitochondrion], PSAT1 [cytosol]; PMID 23463425)
64. Phosphoserine [cytosol] + Phosphate [cytosol] is converted to L-serine [cytosol] + Water [cytosol] (catalysed by PSPH [cytosol]; PMID 23463425)
65. L-serine [cytosol] + Homocysteine [cytosol] is converted to L-cystathionine [cytosol] + Water [cytosol] (catalysed by CBS [cytosol]; PMID 22566694)
66. L-cystathionine [cytosol] + Water [cytosol] is converted to L-cysteine [cytosol] + 2-Ketobutyric acid [cytosol] (catalysed by CTH [cytosol]; PMID 22566694)
67. Pyruvate [cytosol] leads to Pyruvate [mitochondrion] (catalysed by MPC1 [cytosol])
68. Pyruvate [cytosol] is converted to Lactate [cytosol] (catalysed by LDHAL6B:LDHA:LDHC:LDHB complex)
69. Pyruvate [mitochondrion] leads to Oxaloacetate [mitochondrion] (catalysed by PC [mitochondrion])
70. Pyruvate [mitochondrion] is converted to Acetyl-CoA [mitochondrion] (catalysed by DLD:PDHA1:DLAT complex)
71. Lactate [cytosol] is converted to Pyruvate [cytosol] (catalysed by LDHAL6B:LDHA:LDHC:LDHB complex)
72. Malate [cytosol] is converted to Oxaloacetate [cytosol] (catalysed by MDH1 [cytosol])
73. Malate [cytosol] leads to Malate [mitochondrion]
74. L-lysine leads to L-lysine (PMID 28682309)
75. L-lysine leads to L-lysine [cytosol] (catalysed by SLC7A2 [cytosol]; PMID 35053812)
76. L-lysine [cytosol] leads to L-lysine [mitochondrion] (catalysed by SLC7A2 [cytosol])
77. L-lysine [mitochondrion] + (NADPH, Oxoglutaric acid) leads to Saccharopine [mitochondrion] + (Water, NADP) (catalysed by AASS [mitochondrion]; PMID 31849043, 35053812)
78. Saccharopine [mitochondrion] + (NADPH, L-Glutamic acid) leads to Allysine [mitochondrion] + (Water, NADP) (catalysed by AASS [mitochondrion]; PMID 31849043, 35053812)
79. L-alanine leads to L-alanine [mitochondrion] (catalysed by SLC1A5 [cytosol])
80. L-alanine [mitochondrion] + Oxoglutaric acid [mitochondrion] is converted to L-glutamic acid [mitochondrion] + Pyruvate [mitochondrion]
81. L-glutamic acid [mitochondrion] + Water [mitochondrion] leads to Oxoglutaric acid [mitochondrion] + Ammonia [mitochondrion] (catalysed by GLUD1 [mitochondrion])
82. L-Glutamine leads to L-Glutamine [mitochondrion] (catalysed by SLC1A5 [cytosol])
83. L-Glutamine [mitochondrion] + Water [mitochondrion] leads to L-glutamic acid [mitochondrion] + Ammonia [mitochondrion] (catalysed by GLS2 [mitochondrion])
84. Ammonia [mitochondrion] + (Water, ATP) leads to Carbamoyl phosphate [mitochondrion] + (Phosphoric acid, ADP) (catalysed by CPS1 [mitochondrion])
85. Dihydrolipoate + NAD [mitochondrion] leads to (R)-Lipoic acid [mitochondrion] + NADH [mitochondrion] (catalysed by DLD [mitochondrion])
86. Homocysteine [cytosol] is converted to Cysteine [cytosol] (PMID 33017596)
87. Cysteine [cytosol] is converted to Hydrogen sulfide [cytosol] (catalysed by CBS [cytosol])
88. Cysteine [cytosol] is converted to Cysteine sulfinic acid [cytosol] (catalysed by CDO1 [cytosol])
89. Hydrogen sulfide [cytosol] is converted to Glutathione perfsulfide [cytosol] (catalysed by SQOR [cytosol])
90. Glutathione perfsulfide [cytosol] is converted to sulfite [cytosol] (catalysed by ETHE1 [cytosol])
91. sulfite [cytosol] is converted to Sulfate [cytosol] (catalysed by SUOX [cytosol]; PMID 33017596)
92. Cysteine sulfinic acid [cytosol] is converted to 3-Sulfinylpyruvic acid [cytosol]
93. 3-Sulfinylpyruvic acid [cytosol] is converted to sulfite [cytosol] (PMID 33017596)
94. Citrulline [mitochondrion] + Carbamoyl phosphate [mitochondrion] leads to Ornithine [mitochondrion] + Phosphate [mitochondrion] (catalysed by OTC [mitochondrion])
95. Citrulline [mitochondrion] is converted to Citrulline [cytosol] (catalysed by SLC25A15 [cytosol])
96. Citrulline [cytosol] + (ATP, L-aspartic acid) leads to Argininosuccinic acid [cytosol] + (AMP, NADP) (catalysed by ASS1 [cytosol]; PMID 29493985, 20301631)
97. Argininosuccinic acid [cytosol] leads to L-arginine [cytosol] + Fumaric acid [cytosol] (catalysed by ASL [cytosol])
98. L-arginine [cytosol] is converted to Guanidoacetic acid [cytosol]
99. L-arginine [cytosol] + Water [cytosol] leads to Ornithine [cytosol] + Urea [cytosol] (catalysed by ARG1 [cytosol])
100. Guanidoacetic acid [cytosol] + S-Adenosylmethionine [cytosol] leads to Creatine [cytosol] + S-Adenosylhomocysteine [cytosol] (catalysed by GAMT [cytosol]; PMID 23157605, 28055022)
101. Ornithine [cytosol] leads to Ornithine [mitochondrion] (catalysed by SLC25A15 [mitochondrion])
102. GTP [cytosol] is converted to Metabolite [cytosol] (catalysed by MOCS1 [cytosol]; PMID 32099439)
103. Metabolite [cytosol] is converted to Metabolite [cytosol] (catalysed by (MOCS2, MOCS3); PMID 32099439)
104. Metabolite [cytosol] is converted to MoCo [cytosol] (catalysed by GPHN [cytosol]; PMID 32099439)
105. MoCo [cytosol] leads to XDH [perixosome] (dashed line)
106. MoCo [cytosol] leads to SUOX [cytosol] (dashed line)
107. hypoxanthine [cytosol] is converted to xanthine [cytosol] (catalysed by XDH [perixosome]; PMID 11332461)
108. xanthine [cytosol] is converted to Uric acid [cytosol] (catalysed by XDH [perixosome]; PMID 11332461)
109. Fumaric acid [cytosol] leads to [TCA Cycle] [mitochondrion]
110. Glycine [mitochondrion] + (R)-Lipoic acid [mitochondrion] leads to 8-[(Aminomethyl)sulfanyl]-6- sulfanyloctanoic acid [mitochondrion] + Carbon dioxide [mitochondrion] (catalysed by GLDC [mitochondrion])
111. Glycine [mitochondrion] leads to L-serine [mitochondrion] (catalysed by SHMT1 [mitochondrion]; PMID 30442778)
112. Glycine [mitochondrion] leads to Guanidoacetic acid [cytosol] + L-arginine [cytosol] + Orotidylic acid [cytosol] (catalysed by GLDC [mitochondrion])
113. 8-[(Aminomethyl)sulfanyl]-6- sulfanyloctanoic acid [mitochondrion] leads to 5,10-Methylene-THF [mitochondrion] + Dihydrolipoate + Ammonia [mitochondrion] (catalysed by AMT [mitochondrion])
114. L-serine [mitochondrion] leads to Glycine [mitochondrion] (catalysed by SHMT1 [mitochondrion]; PMID 30442778)
115. L-serine [mitochondrion] leads to L-serine [cytosol] (PMID 30442778)

Also drawn, without a connecting line: Hydrogen Ion

Members (92): GATM, MOCS1, GLDC, SLC25A1, XDH, SPCS1, CDO1, SLC7A2, GPT, SUOX, SLC25A5, BCCP1, SLC25A15, ETHE1, ACAT1, BTD, SLC1A5, CBS, AASS, ALDH7A1, HLCS, AMT, DLD, GAMT, ASL, ASS1, ARG1, OTC, CPS1, GLS2, GLUD1, DHTKD1, AADAT, GCDH, ECHS1, HADH, PC, GOT2, PDHA1, MDH2, DLAT, MPC2, MPC1, TPI1, PFKP, FBP1, ALDOA, LDHAL6B, PKM, ALDOC, SLC2A2, GOT1, GAPDH, PFKM, PGK1, MDH1, PKLR, SLC2A5, LDHA, HK1, SLC2A1, PGAM2, PFKL, ENO3, ENO1, LDHC, HK3, LDHB, ENO2, G6PC1, HK2, PCK1, PGK2, SLC2A4, FBP2, SLC2A3, GCK, PGAM1, ALDOB, GPI, ACO1, SFXN1, SHMT1, SHMT2, PSPH, PSAT1, PHGDH, CTH, SQOR, MOCS2, GPHN, MOCS3

Compounds: citrate (CHEBI:16947), Glycine (HMDB0000123), 8-[(Aminomethyl)sulfanyl]-6- sulfanyloctanoic acid (HMDB13639), Allysine (HMDB01263), MoCo (CHEBI:60525), L-cysteine (CHEBI:17561), Biotinyl-5'-AMP (HMDB04220), L-glutamic acid (CHEBI:16015), Ammonia (HMDB00051), Phosphate (HMDB01429), Crotonoyl-CoA (CHEBI:15473), L-serine (CHEBI:33384), Metabolite, Sulfate (HMDB0001448), Acetoacetyl-CoA (HMDB01484), Homocysteine (HMDB00742), Glutathione perfsulfide (CHEBI:58905), Oxoadipic acid (HMDB00225), Biocytin (HMDB0003134), L-Pipecolic acid (HMDB00716), Uric acid (CHEBI:17775), NAD (HMDB00902), Glutaryl-CoA (CHEBI:15524), Orotidylic acid (HMDB00218), GTP (CHEBI:37565), Hydrogen sulfide (HMDB03276), zinc (CHEBI:27363), Cysteine sulfinic acid (HMDB0250705), Phosphoserine (CHEBI:15811), 2-oxoglutarate (CHEBI:16810), Biotin (HMDB00030), 2-Ketobutyric acid (HMDB00005), Aminoadipic acid (HMDB00510), Guanidoacetic acid (HMDB00128), Ornithine (HMDB00214), Saccharopine (HMDB00279), 3-Hydroxybutyryl-CoA (HMDB01166), hypoxanthine (CHEBI:17368), 5,10-Methylene-THF (HMDB01533), L-alanine (CHEBI:16977), 3-Sulfinylpyruvic acid (HMDB01405), sulfite (CHEBI:17359), (S)-2,3,4,5-tetrahydropyridine -2-carboxylic acid (CHEBI:49014), L-Glutamine (HMDB00641), xanthine (CHEBI:15318), L-cystathionine (CHEBI:17482), Citrulline (HMDB00904), Pyridoxal 5'-phosphate (HMDB01491), Argininosuccinic acid (HMDB00052), L-lysine (CHEBI:29967), Oxoglutaric acid (HMDB00208), Cysteine (CHEBI:15356), Water (HMDB0002111), NADPH (HMDB0000221), NADP (HMDB0000217), Oxoglutaric acid (CHEBI:30915), L-Glutamic acid (HMDB00148), FAD (CHEBI:16238), Oxygen (CHEBI:25805), Hydrogen peroxide (HMDB03125), Water (HMDB02111), L-lysine (CHEBI:18019), Pyrophosphate (HMDB00250), ATP (CHEBI:30616), Carbon dioxide (HMDB01967), (R)-Lipoic acid (HMDB01451), Dihydrolipoate (HMDB12210), NADH (HMDB01487), L-arginine (CHEBI:29952), S-Adenosylhomocysteine (HMDB00939), S-Adenosylmethionine (HMDB01185), Creatine (CHEBI:16919), Fumaric acid (HMDB00134), AMP (HMDB0000045), L-aspartic acid (CHEBI:17053), Urea (CHEBI:16199), Carbamoyl phosphate (HMDB01096), Phosphate (HMDB0002142), Phosphoric acid (HMDB0002142), ADP (HMDB0001341), ATP (HMDB0000538), Hydrogen Ion (HMDB0059597), NAD (HMDB0000902), NADH (CHEBI:16908), Coenzyme A (HMDB01423), Oxaloacetate (HMDB0000223), Acetyl-CoA (HMDB0001206), Pyruvate (HMDB0000243), Malate (HMDB0000744), Aspartate (HMDB0000191), 2P-Glycerate (HMDB0000362), 1,3BP-Glycerate (HMDB0001270), 3P-Glycerate (HMDB0000807), Fructose-1,6BP (HMDB0001058), Lactate (HMDB0000190), Glucose (HMDB0000122), Glyceraldehyde 3P (HMDB0001112), Fructose 6P (CHEBI:61527), Dihydroxyacetone-P (HMDB0001473), P-enolpyruvate (HMDB0000263), Glucose-6P (CHEBI:75052), Glucose-6P (open) (CHEBI:57584), Fructose 6P (open) (CHEBI:57579), Phosphohydroxypyruvic acid (HMDB01024)

Linked pathways: TCA Cycle
Diagram labels: No reaction; Dissipation; Accumulation; Low reaction rate; Biotinidase deficiency; Perixosome; Pyridoxine dependent epilepsy; Endoplasmic reticullum; Citrate Transporter Disorder; GLUT1 deficiency syndrome; Mitochondrion; Cytosol; Non-Ketotic Hyperglycinemia; Serine deficiency; Citrullinemia Type I; Creatine Deficiency; Molybdenum cofactor deficiency
Notes on components:
- G6PC (G6PC1): Not present in brain and muscle, so those organs can not produce their own glucose in the gluconeogenesis pathway
- Glucose-6P: Glucose-6-Phosphate (2-)
- GCK: Gck is mainly active in liver
- Glucose-6P (open): D-Glucose-6-Phosphate (2-) open form
- PGI: phosphoglucose isomerase (PGI)
- Fructose 6P (open): fructose-6-phosphate (2-) open form
- GPI: glucose-6-phosphate isomerase
- ACO1: glucose-6-phosphate isomerase
References:
- Saleem H et al. (2023) Biotinidase Deficiency. . PMID 32809442
- Tan M et al. (2020) Inhibition of the mitochondrial citrate carrier, Slc25a1, reverts steatosis, glucose intolerance, and inflammation in preclinical models of NAFLD/NASH. Cell Death Differ. PMID 31959914
- Bennett MJ et al. (2006) Reye-like syndrome resulting from novel missense mutations in mitochondrial medium- and short-chain l-3-hydroxy-acyl-CoA dehydrogenase. Mol Genet Metab. PMID 16725361
- Wakazono A et al. (1995) Molecular, biochemical, and clinical characterization of mitochondrial acetoacetyl-coenzyme A thiolase deficiency in two further patients. Hum Mutat. PMID 7728148
- Quinonez SC et al. (1993) Citrullinemia Type I. . PMID 20301631
- Alonzo Martínez MC et al. (2020) Molybdenum Cofactor Deficiency: Mega Cisterna Magna in Two Consecutive Pregnancies and Review of the Literature. Appl Clin Genet. PMID 32099439
- Rao KS et al. (2006) Kinetic mechanism of glutaryl-CoA dehydrogenase. Biochemistry. PMID 17176108
- Sharer JD et al. (2017) Laboratory diagnosis of creatine deficiency syndromes: a technical standard and guideline of the American College of Medical Genetics and Genomics. Genet Med. PMID 28055022
- Leuzzi V et al. (2013) Inborn errors of creatine metabolism and epilepsy. Epilepsia. PMID 23157605
- Topcu M et al. (2001) Molybdenum cofactor deficiency: report of three cases presenting as hypoxic-ischemic encephalopathy. J Child Neurol. PMID 11332461
- Kory N et al. (2018) SFXN1 is a mitochondrial serine transporter required for one-carbon metabolism. Science. PMID 30442778
- Kaminiów K et al. (2021) Pyridoxine-Dependent Epilepsy and Antiquitin Deficiency Resulting in Neonatal-Onset Refractory Seizures. Brain Sci. PMID 35053812
- Osmanovic A et al. (2021) Heterozygous DHTKD1 Variants in Two European Cohorts of Amyotrophic Lateral Sclerosis Patients. Genes (Basel). PMID 35052424
- van der Crabben SN et al. (2013) An update on serine deficiency disorders. J Inherit Metab Dis. PMID 23463425
- Stone WL et al. (2023) Urea Cycle Disorders. . PMID 29493985
- Mayr SJ et al. (2021) Molybdenum cofactor biology, evolution and deficiency. Biochim Biophys Acta Mol Cell Res. PMID 33017596
- Bricker DK et al. (2012) A mitochondrial pyruvate carrier required for pyruvate uptake in yeast, Drosophila, and humans. Science. PMID 22628558
- Peters H et al. (2014) ECHS1 mutations in Leigh disease: a new inborn error of metabolism affecting valine metabolism. Brain. PMID 25125611
- Goh DL et al. (2002) Characterization of the human gene encoding alpha-aminoadipate aminotransferase (AADAT). Mol Genet Metab. PMID 12126930
- Strovel ET et al. (2017) Laboratory diagnosis of biotinidase deficiency, 2017 update: a technical standard and guideline of the American College of Medical Genetics and Genomics. Genet Med. PMID 28682309
- Osman C et al. (2020) Diagnosis of pyridoxine-dependent epilepsy in an adult presenting with recurrent status epilepticus. Epilepsia. PMID 31849043
- Kalhan SC et al. (2012) Resurgence of serine: an often neglected but indispensable amino Acid. J Biol Chem. PMID 22566694
- Majd H et al. (2018) Pathogenic mutations of the human mitochondrial citrate carrier SLC25A1 lead to impaired citrate export required for lipid, dolichol, ubiquinone and sterol synthesis. Biochim Biophys Acta Bioenerg. PMID 29031613